A biochemical reaction

Equation:
GTP + alpha-D-Arabinopyranose 1-phosphate <=> Diphosphate + GDP-D-arabinopyranose

Compounds:
* Diphosphate (C00013, H4P2O7)
* GTP (C00044, C10H16N5O14P3)
* alpha-D-Arabinopyranose 1-phosphate (C16183, C5H11O8P)
* GDP-D-arabinopyranose (C17269, C15H23N5O15P2)

Substrate-product pairs:
* alpha-D-Arabinopyranose 1-phosphate / GDP-D-arabinopyranose (RC00002)

Pathways:
* Amino sugar and nucleotide sugar metabolism (map00520)
* Metabolic pathways (map01100)
* Biosynthesis of nucleotide sugars (map01250)

The reaction described above: GTP:alpha-D-arabinopyranose-1-phosphate guanylyltransferase
KEGG reaction R12825

Enzymes:
* (EC 2.7.7.-)

Orthologs:
* arabinokinase / fucokinase / arabinose-1-phosphate guanylyltransferase / fucose-1-phosphate guanylyltransferase (AFKP80, K25315)
